Comparative transcriptome analysis reveals that chlorophyll metabolism contributes to leaf color changes in wucai (Brassica campestris L.) in response to cold
Comparative transcriptome analysis reveals that chlorophyll metabolism contributes to leaf color changes in wucai (Brassica campestris L.) in response to cold. Lingyun Yuan, et al. BMC Plant Biol. 2021;21:438. PMC8477495, F13

A proposed working model. In the circadian pathway in the response to blue light, CRY promotes the transcription of downstream genes COP1 and SPA1 after perceiving the blue light signal, which leads to the ubiquitination-mediated degradation of downstream gene HY5. Meanwhile, the transcript level of HY5 is increased. Under low temperature condition, the expression of HY5 is downregulated in wucai. HY5 modulates the expression of two genes CHLH and PSY, which play a key role in the biosynthetic pathway of Chl and Car. The downregulation of CHLH and PSY leads to a reduced ratio of Chl/Car, which finally promotes leaf yellowing in wucai. The solid lines represent verified relationships, and the dashed lines indicate that the relationships need to be further investigated

Candidate Homo sapiens genes, from OCR of the figure and alias matching: COP1, CCR1
